BACH2 (BTB and CNC homology 1, basic leucine zipper transcription factor 2)
Signalling relations curated in SPIKE. Organism: Homo sapiens.

- Upstream: MIR122 inhibits (-) BACH2. Luciferase activity assay [Tsai 2009, PMID 19296470]
- Upstream: CREB1 activates (+) BACH2 by transcription regulation. CREB1 TF target genes [Sherman 2010, PMID 20864035]